Pathway figure: Working model of 2,3-DCPE in colon cancer cells
Paper: Small molecule 2,3-DCPE induces S phase arrest by activating the ATM/ATR-Chk1-Cdc25A signaling pathway in DLD-1 colon cancer cells. Bingjun Bai, et al. Oncol Lett. 2020 Dec;20(6):294. PMC7576987, F5
Automatic matches of the figure's words to Homo sapiens gene names (unchecked): ATM, ATR, CDC25A

Caption: The working model of 2,3-DCPE in colon cancer cells. 2,3-DCPE induced DNA damage and activated ATM/ATR. S phase arrest was induced by the subsequent phosphorylation of Chk1 and the degradation of Cdc25A. 2,3-DCPE, 2[[3-(2,3-dichlorophenoxy)propyl]amino]ethanol; Chk, checkpoint kinase; ATM, ataxia-telangiectasia mutated; ART, ataxia-telangiectasia and Rad3-related; Cdc25A, M-phase inducer phosphatase 1.
